A KEGG ortholog group

Functional classification
  KEGG Orthology (KO) > Brite Hierarchies > Protein families: genetic information processing > Transcription factors
  Transcription factors > Prokaryotic type > Other transcription factors > Others

The ortholog described above: SARP family transcriptional regulator, regulator of embCAB operon
KEGG ortholog K22894
Symbol: embR

Genes in model organisms
  Mycobacterium tuberculosis H37Rv: embR, moaR1

Cross-references
  COG: COG3629 COG1716

References
  Sharma K et al. Transcriptional control of the mycobacterial embCAB operon by PknH through a regulatory protein, EmbR, in vivo. J Bacteriol 188:2936-44 (2006) doi:10.1128/JB.188.8.2936-2944.2006
